SYNJ2BP-COX16 (Homo sapiens): relations recorded in Comparative Toxicogenomics Database

SYNJ2BP-COX16 is affected by N(alpha)-methyl-L-tryptophan [PMID 31054353]; cadmium atom [PMID 35301059]; ivermectin [PMID 32959892].